flavonoid biosynthesis

Organisms with evidence: Arabidopsis thaliana, Petunia x hybrida, Rhodopseudomonas palustris CGA009, Hypericum calycinum, Lithospermum erythrorhizon, Sphingomonas sp. SYK6, Petroselinum crispum, Humulus lupulus, Rubus idaeus, Cannabis sativa, Medicago sativa, Oryza sativa, Zea mays, Ginkgo biloba, Citrus unshiu, Glycine max, Glycyrrhiza echinata, Pueraria montana var. lobata, Sesbania rostrata
Source: MetaCyc

Steps:
1. 4-coumarate + coenzyme A + ATP => (E)-4-coumaroyl-CoA + AMP + diphosphate (EC 6.2.1.12; 4-COUMARATE--COA-LIGASE-RXN)
   enzyme: 4-coumarate coenzyme A ligase [Arabidopsis thaliana], encoded by 4CL2 (At3g21240), 4CL1 (At1g51680), 4CL3 (At1g65060), 4CL5
   enzyme: 4-coumarate:CoA ligase [Petunia x hybrida], encoded by CNL (I3PB36); located in peroxisome
   enzyme: 4-coumarate-CoA ligase [Rhodopseudomonas palustris], encoded by couB (Q6N8W6); cofactors: Mg2+
   enzyme: 4-coumarate:CoA ligase [Hypericum calycinum], encoded by CNL (J9ZU73); activated by Mg2+, K+; located in peroxisome
   enzyme: 4-coumarate coenzyme A ligase [Lithospermum erythrorhizon], encoded by LE4CL-1 (Q42879); activated by Mg2+ (allosteric); located in cytosol
   enzyme: 4-coumaroyl-CoA synthetase [Sphingomonas sp. SYK6], encoded by ferA (Q8RR27)
   enzyme: 4-coumarate coenzyme A ligase, gene not recorded
   enzyme: 4-coumarate--CoA ligase [Petroselinum crispum], encoded by 4CL2 (P14913); cofactors: Mg2+
   enzyme: 4-coumarate coenzyme A ligase, gene not recorded; cofactors: Mg2+
2. 3 H+ + (E)-4-coumaroyl-CoA + 3 malonyl-CoA => naringenin chalcone + 3 CO2 + 4 coenzyme A (EC 2.3.1.74; NARINGENIN-CHALCONE-SYNTHASE-RXN)
   enzyme: naringenin chalcone synthase [Arabidopsis thaliana], encoded by CHS (At5g13930)
   enzyme: chalcone synthase, gene not recorded
   enzyme: malonyl-CoA:4-coumaroyl-CoA malonyltransferase (cyclizing) [Humulus lupulus], encoded by CHS (Q9FEY5)
   enzyme: malonyl-CoA:4-coumaroyl-CoA malonyltransferase (cyclizing) [Rubus idaeus], encoded by PKS1 (Q9AU11)
   enzyme: aromatic polyketide synthase [Rubus idaeus], encoded by PKS3 (Q9AU09)
   enzyme: chalcone synthase [Cannabis sativa], encoded by PKS (Q8RVK9)
   enzyme: naringenin-chalcone synthase [Petunia x hybrida], encoded by CHS-A (Q43040)
3. naringenin chalcone => (2S)-naringenin (EC 5.5.1.6; APIGNAR-RXN)
   enzyme: chalcone isomerase, gene not recorded
   enzyme: chalcone isomerase [Medicago sativa], encoded by CHI1 (P28012)
   enzyme: Naringenin chalcone isomerase [Arabidopsis thaliana], encoded by AT5g66220, AT3g55120
   enzyme: Naringenin chalcone isomerase [Oryza sativa], encoded by OJ1754_E06.14
   enzyme: Naringenin chalcone isomerase [Zea mays], encoded by CHI_MAIZE
4. (2S)-naringenin + 2-oxoglutarate + oxygen => (+)-dihydrokaempferol + succinate + CO2 (EC 1.14.11.9; NARINGENIN-3-DIOXYGENASE-RXN)
   enzyme: flavanone 3β-hydroxylase, gene not recorded
   enzyme: naringenin,2-oxoglutarate:oxygen oxidoreductase [Arabidopsis thaliana], encoded by F3H (At3g51240)
   enzyme: naringenin 3-dioxygenase [Ginkgo biloba], encoded by FLS1 (D0UZK7); activated by 2-chloroethylphosphonate, salicylate, 2-cis-abscisate, sucrose
   enzyme: (S)-naringenin 3-dioxygenase [Citrus unshiu], encoded by FLS (Q9ZWQ9)
5. 4 H+ + (E)-4-coumaroyl-CoA + 3 malonyl-CoA + NADPH => isoliquiritigenin + 4 coenzyme A + 3 CO2 + NADP+ + H2O (EC 2.3.1.170; RXN-3142)
   enzyme: chalcone reductase, gene not recorded
   enzyme: chalcone synthase, gene not recorded
   enzyme: chalcone reductase [Glycine max], encoded by CHS5_SOYBN, 6DCS_SOYBN
   enzyme: chalcone reductase [Glycyrrhiza echinata], encoded by GEPKR-1
   enzyme: chalcone reductase [Pueraria montana], encoded by pl-CHR
   enzyme: chalcone reductase [Sesbania rostrata], encoded by SrCHR1
   enzyme: chalcone reductase [Medicago sativa], encoded by CHR7; located in cytoplasm
   follows step 1

Genes (27): 4CL2, CNL, couB, 4CL1, LE4CL-1, ferA, 4CL3, 4CL5, CHS, PKS1, PKS3, PKS, CHS-A, CHI1, AT5g66220, AT3g55120, OJ1754_E06.14, CHI_MAIZE, F3H, FLS1, FLS, CHS5_SOYBN, 6DCS_SOYBN, GEPKR-1, pl-CHR, SrCHR1, CHR7

Identifier: PWY1F-FLAVSYN
Synonyms: flavonoid biosynthesis
Pathway class: Flavonoid Biosynthesis
Linked pathways: 4-coumarate -> phenylpropanoid biosynthesis, initial reactions; (+)-dihydrokaempferol -> flavonol biosynthesis -> leucopelargonidin and leucocyanidin biosynthesis
Expected taxonomic range: Spermatophyta
